ModelSEED biochemistry: reactions without an EC number (Primary Database) (part 38 of 108)

21104 reactions.

H2O + 3,6-dihydroxypyridine-2,5-dione <=> 5-amino-2,4,5-trioxopentanoate
  unnamed reaction, rxn46179; MetaCyc RXN-15576
UDP-glucose + 2'-hydroxy 3,7,3',4'-tetramethylquercetin => UDP + H+ + 3,7,3',4'-tetramethylquercetin 2'-O-beta-D-glucoside
  unnamed reaction, rxn46180; dG'0 -18.4 +/- 0.5 kcal/mol (eQuilibrator); MetaCyc RXN-13876
NADP + Versicolorin C <=> NADPH + H+ + anthra[2,3-b]furo[3,2-d]furan-5,10-dione, 3a,12a-dihydro-4,6,8-trihydroxy-, (3aS-cis)-
  unnamed reaction, rxn46181; MetaCyc RXN-9495
S-Adenosyl-L-methionine + Genkwanin <=> S-Adenosyl-homocysteine + H+ + Apigenin dimethylether
  unnamed reaction, rxn46182; MetaCyc RXN-14750
H2O + ginsenoside Rh1 => D-Glucose + Protopanaxatriol
  unnamed reaction, rxn46183; dG'0 -3.2 +/- 0.4 kcal/mol (eQuilibrator); MetaCyc RXN-14586
Acetyl-CoA + Alcohols <=> CoA + Acetic ester
  unnamed reaction, rxn46185; MetaCyc ALCOHOL-O-ACETYLTRANSFERASE-RXN
2 O2 + Tetrahomomethionine + 2 Reduced flavin <=> 3 H2O + CO2 + 2 H+ + 2 Flavin + 7-Methylthioheptanaldoxime
  unnamed reaction, rxn46186; MetaCyc RXNQT-4311
3 H+ + 3 Malonyl-CoA + 2-Methylbutyryl-CoA => 4 CoA + 3 CO2 + Multifidol
  unnamed reaction, rxn46188; MetaCyc RXN-18439
a nascent peptidoglycan with (L-alanyl-gamma-D-glutamyl-meso-2,6-diaminopimeloyl-glycine) tetrapeptide <=> H+ + Bactoprenyl diphosphate + a mature peptidoglycan with (L-alanyl-gamma-D-glutamyl-meso-2,6-diaminopimeloyl-glycine) tetrapeptide
  unnamed reaction, rxn46189; MetaCyc RXN-16691
NADPH + H+ + 14alpha-hydroxy-cholesta-4,7-diene-3,6-dione <=> NADP + Diketol
  unnamed reaction, rxn46190; MetaCyc RXN-14675
Farnesyldiphosphate + 4,6,8-trihydroxydibenzodiazepinone <=> PPi + 11H-dibenzo(b,E)(1,4)diazepin-11-one, 5,10-dihydro-4,6,8-trihydroxy-10-((2E,6E)-3,7,11-trimethyl-2,6,10-dodecatrien-1-yl)-
  unnamed reaction, rxn46191; MetaCyc RXN-15400
UDP-N-acetylglucosamine + Neolactohexaosylceramides <=> UDP + H+ + Neolactoheptaosylceramides
  unnamed reaction, rxn46192; MetaCyc RXN-18307
H+ + ADPribose => H2O + N1-(beta-D-ribosyl)adenosine 5'(P1),5''(P2)-cyclic diphosphate
  unnamed reaction, rxn46194; MetaCyc RXN-13873
2 H2O + 8-oxo-7,8-dihydro-2'-dGTP => 2 Phosphate + H+ + 8-Oxo-dGMP
  unnamed reaction, rxn46196; MetaCyc RXN-14205
Acetyl-CoA + N-terminal-L-Serine-Histone-H2A <=> CoA + H+ + N-terminal-N-Ac-L-Serine-Histone-2A
  unnamed reaction, rxn46198; MetaCyc RXN-17865
NADH + O2 + H+ + 2-methylprop-1-ene => H2O + NAD + 1,2-epoxy-2-methylpropane
  unnamed reaction, rxn46199; MetaCyc RXN-17588
NAD + Chenodiol <=> NADH + H+ + 7alpha-hydroxy-3-oxo-5beta-cholanate
  unnamed reaction, rxn46201; dG'0 2.2 +/- 0.4 kcal/mol (eQuilibrator); MetaCyc RXN-17410; Rhea 47532, 47533, 47534, 47535
ATP + H+ + Palmitate <=> PPi + (hexadecanoyl)adenylate
  unnamed reaction, rxn46203; MetaCyc RXN-17320; Rhea 43708, 43709, 43710, 43711
H2O + 2-phenylethyl 6-O-beta-D-xylopyranosyl-beta-D-glucopyranoside <=> 2-phenylethanol + beta-Primeverose
  2-phenylethyl beta-primeverosidase, rxn46204; dG'0 -1.6 +/- 0.4 kcal/mol (eQuilibrator); MetaCyc RXN-13694
4-Hydroxy-2-oxovalerate <=> H2O + (2Z)-2-hydroxypenta-2,4-dienoate
  unnamed reaction, rxn46208; dG'0 5.1 +/- 0.5 kcal/mol (eQuilibrator); MetaCyc 2-OXOPENT-4-ENOATE-HYDRATASE-RXN
H2O2 + H+ + harderoheme III => 2 H2O + CO2 + Heme
  unnamed reaction, rxn46211; MetaCyc RXN-19756; Rhea 57944, 57945, 57946, 57947
3-phosphoadenylylsulfate + Aliphatic-desulfoglucosinolates <=> Adenosine 3-5-bisphosphate + H+ + Glucosinolates
  unnamed reaction, rxn46212; MetaCyc RXN-18179
dihydrotoxoflavin => Dithiothreitol + Toxoflavine
  unnamed reaction, rxn46213; MetaCyc RXN-19527; not balanced as written (MI:C:-4/H:-8/O:-2/S:-2)
2 H+ + DMAPP + Acceptor + hydrodidemethylasterriquinone D <=> H2O + PPi + Donor-H2 + ochrindole D
  unnamed reaction, rxn46215; MetaCyc RXN-15622; not balanced as written (CPDFORMERROR)
O2 + ent-kaur-15-en-17-oate => H2O + ent-kaur-15-en-19-al-17-oate
  unnamed reaction, rxn46216; MetaCyc RXN-12600
H2O + 2 Acceptor + 18'-hydroxy-chi,chi-caroten-18-oate <=> H+ + chi,chi-caroten-18,18'-dioate + 2 Donor-H2
  unnamed reaction, rxn46217; MetaCyc RXN-10653; not balanced as written (CPDFORMERROR)
fusicocca-1,10(14)-diene-8beta,16-diol => fusicoccin P
  unnamed reaction, rxn46218; MetaCyc RXN-15602; not balanced as written (MI:C:7/H:12/O:7)
NAD + validone-7-phosphate <=> NADH + H+ + valienone-7-phosphate
  unnamed reaction, rxn46219; dG'0 -1.3 +/- 0.6 kcal/mol (eQuilibrator); MetaCyc RXN-9146
O2 + 2-Oxoglutarate + L-Leucine => CO2 + Succinate + 5-hydroxy-leucine
  L-leucine 5-hydroxylase, rxn46220; MetaCyc RXN-16488
H2O + S-Adenosyl-L-methionine + 12-ethyl-8-propylbacteriochlorophyllide c <=> L-Methionine + H+ + 5'-Deoxyadenosine + 12-ethyl-71-hydroxy-8-propylbacteriochlorophyllide c
  unnamed reaction, rxn46222; MetaCyc RXN-17459
Malonyl-acyl-carrierprotein- + a cis,cis-delta5,23-C42:2-[acp] <=> CO2 + ACP + a cis,cis-delta7,25-3-oxo-C44:2-[acp]
  cis,cis-delta7,25-3-oxo-C44:2-[acyl-carrier protein] synthase, rxn46224; MetaCyc RXN1G-334
3-Indoleglycolaldehyde + Acceptor <=> 3-indoleglyoxal + Donor-H2
  unnamed reaction, rxn46226; MetaCyc RXN-5403; not balanced as written (CPDFORMERROR)
Acceptor + 5beta-cholestan-3beta-ol <=> 5alpha-Cholestan-3-one + Donor-H2
  unnamed reaction, rxn46227; MetaCyc RXN-19520; not balanced as written (CPDFORMERROR)
O2 + Germacra-1(10),4,11(13)-trien-12-ol + Reduced flavin <=> 2 H2O + H+ + Flavin + Germacra-1(10),4,11(13)-trien-12-al
  germacra-1(10),4,11(13)-trien-12-ol:NADP+ oxidoreductase, rxn46228; MetaCyc RXN-8969
Acetyl-CoA + Azetidyl-2-carboxylic acid <=> CoA + H+ + (2S)-1-acetylazetidine-2-carboxylate
  unnamed reaction, rxn46229; MetaCyc RXN-19375
(3Z)-Phycocyanobilin <=> (2R,3E)-phycocyanobilin
  unnamed reaction, rxn46230; dG'0 0.0 +/- 0.0 kcal/mol (eQuilibrator); MetaCyc RXN-15986
2 NADPH + 2 H+ + 4-Chloronitrobenzene => H2O + 2 NADP + 1-chloro-4-hydroxylaminobenzene
  unnamed reaction, rxn46231; MetaCyc RXN-8833
beta-Glucogallin + (-)-Epigallocatechin <=> D-Glucose + Epigallocatechin 3-gallate
  unnamed reaction, rxn46232; dG'0 -0.2 +/- 0.3 kcal/mol (eQuilibrator); MetaCyc RXN-15318
D-Glucose + Daphnetin => H2O + Daphnin
  unnamed reaction, rxn46235; dG'0 -13.7 +/- 0.4 kcal/mol (eQuilibrator); MetaCyc RXN-13453
O2 + Reduced flavin + Taxusin <=> H2O + H+ + Flavin + 7beta-Hydroxytaxusin
  unnamed reaction, rxn46236; MetaCyc RXN-12885
1-aminocyclohexa-3,5-diene-1,2-diol => NH3 + Catechol
  unnamed reaction, rxn46237; MetaCyc RXN-15248
Tetrathionate + Acceptor + 2 L-Cysteine-Desulfurases <=> Donor-H2 + 2 DsrE3A-L-cysteine-S-thiosulfonates
  unnamed reaction, rxn46239; MetaCyc RXN-16432; not balanced as written (CPDFORMERROR)
Beta-C-phycocyanin-PCB82 <=> L-Cysteine-Desulfurases + (2R,3E)-phycocyanobilin
  unnamed reaction, rxn46240; MetaCyc RXN-15991
NAD + 3-Ethylmalate <=> NADH + CO2 + 2-Oxovalerate
  unnamed reaction, rxn46241; MetaCyc RXN-14986
cis-octadec-9-enoyl-coa + ETF-Oxidized <=> ETF-Reduced + (2E,9Z)-octadecenoyl-CoA
  unnamed reaction, rxn46242; MetaCyc RXN-17775
2 H2O + 2 NAD + bixin aldehyde => 2 NADH + 4 H+ + Norbixin
  unnamed reaction, rxn46244; MetaCyc RXN-8237
NADH + O2 + H+ + 2,4-DNT => NAD + Nitrite + 4-methyl-3-nitrocatechol
  unnamed reaction, rxn46246; MetaCyc RXN-16797
O2 + Reduced flavin + Fatty-Acids <=> H2O + Flavin + OMEGA-HYDROXY-FATTY-ACID
  unnamed reaction, rxn46248; MetaCyc RXN-19719; not balanced as written (MI:C:1/H:2|CI:-1)
3 H2O + H2S2O3 + 2 Acceptor <=> 3 H+ + 2 Sulfite + 2 Donor-H2
  unnamed reaction, rxn46249; MetaCyc RXN-17805; not balanced as written (CPDFORMERROR)
L-Cysteine + CD-S-SP-Complex <=> L-Alanine
  unnamed reaction, rxn46250; MetaCyc RXN-14385; not balanced as written (CPDFORMERROR)
UDP-glucose + 2,2'-bis-(4-hydroxy-3-methybut-2-enyl)-beta,beta-carotene <=> UDP + H+ + C.p.450 monoglucoside
  unnamed reaction, rxn46251; dG'0 -3.0 +/- 0.6 kcal/mol (eQuilibrator); MetaCyc RXN-19173
H+ + Acceptor + rot-2'-enonate <=> Deguelin + Donor-H2
  unnamed reaction, rxn46253; MetaCyc RXN-11206; not balanced as written (CPDFORMERROR)
L-alanyl-AmbE + L-alanyl-L-glutamyl-AmbE <=> H+ + ACP
  unnamed reaction, rxn46255; MetaCyc RXN-18807; not balanced as written (MI:C:-28/H:-47/N:-7/O:-14/P:-1/R:-3/S:-1|CI:-2)
NAD + 3-Benzylmalic acid <=> NADH + H+ + 2-benzyl-3-oxobutanedioate
  unnamed reaction, rxn46258; dG'0 6.4 +/- 0.3 kcal/mol (eQuilibrator); MetaCyc RXN-14464
N-[2-(carboxylatoamino)-1,2-bis(1H-indol-3-yl)ethyl]carbamate <=> CO2 + NH3 + protodeoxyviolaceinate
  unnamed reaction, rxn46259; MetaCyc RXN-13340; Rhea 51044, 51045, 51046, 51047
ATP + CoA + Higher fatty acid <=> PPi + AMP + H+ + Short-chain acyl-CoA
  straight chain fatty acyl-CoA ligase, rxn46261; MetaCyc RXN66-477
H2O + tRNA-precursors <=> All-tRNAs + Nucleoside-Monophosphates
  unnamed reaction, rxn46262; MetaCyc 3.1.13.5-RXN; not balanced as written (CPDFORMERROR)
UDP-glucose + (3beta,12beta)-3,12-dihydroxydammar-24-en-20-yl beta-D-glucopyranoside <=> UDP + H+ + ginsenoside F2
  unnamed reaction, rxn46266; dG'0 -1.4 +/- 0.6 kcal/mol (eQuilibrator); MetaCyc RXN-19696
H+ + RH + densipoloyl-CoA <=> CoA + CPD-17397
  unnamed reaction, rxn46267; MetaCyc RXN-16150; not balanced as written (CI:-1)
C15812 + DsrC-L-Cysteine <=> DsrC-persulfides + L-Cysteine-Desulfurases
  unnamed reaction, rxn46269; MetaCyc RXN-11942; not balanced as written (MI:C:-1/H:-1/N:-1/O:-1)
Palmitoyl-CoA + TRHL <=> CoA + 2-palmitoyl-trehalose
  unnamed reaction, rxn46270; MetaCyc RXN-17176; Rhea 44052, 44053, 44054, 44055
S-Adenosyl-L-methionine + mercaptohistidine <=> S-Adenosyl-homocysteine + ovothiol
  unnamed reaction, rxn46271; MetaCyc RXN-15847
O2 + 2-hydroxyparaconate => 2 H+ + itatartarate
  unnamed reaction, rxn46272; MetaCyc RXN-19904
O2 + H+ + 1,2-dihydro-beta-NAD => NAD + H2O2
  unnamed reaction, rxn46273; MetaCyc RXN-16775; Rhea 40395, 40396, 40397, 40398
NAD + 2-methyl-1,2-butanediol <=> NADH + H+ + 2-hydroxy-2-methyl-butanal
  unnamed reaction, rxn46274; dG'0 6.9 +/- 0.3 kcal/mol (eQuilibrator); MetaCyc RXN-17672
Umbelliferone => (Z)-2,4-dihydroxycinnamate
  unnamed reaction, rxn46275; MetaCyc RXN-14168; not balanced as written (MI:H:-1/O:-1|CI:1)
O2 + Reduced flavin + C21-Steroids <=> H2O + H+ + Flavin + 17a-hydroxy-C21-steroids
  unnamed reaction, rxn46278; MetaCyc STEROID-17-ALPHA-MONOOXYGENASE-RXN
H2O + Coalpha-[alpha-(benzimidazolyl)]-Cobeta-adenosylcobamide 5'-phosphate <=> Phosphate + Coalpha-[alpha-(benzimidazolyl)]-Cobeta-adenosylcobamide
  unnamed reaction, rxn46279; MetaCyc RXN-19326; not balanced as written (MI:-:1|CI:-1)
NADP + CAI-1 <=> NADPH + H+ + DK-CAI-1
  unnamed reaction, rxn46280; dG'0 6.4 +/- 0.3 kcal/mol (eQuilibrator); MetaCyc RXN-16242
2 ethylsulfenate => H2O + diethyl thiosulfinate
  unnamed reaction, rxn46282; MetaCyc RXN-16200
H+ + Cacodylate + Donor-H2 <=> H2O + Acceptor + DMAIII
  unnamed reaction, rxn46284; MetaCyc RXN-6981; not balanced as written (CPDFORMERROR)
O2 + Reduced flavin + 20-hydroxyecdysone-26-aldehyde <=> H2O + 2 H+ + Flavin + 20-hydroxyecdysonate
  unnamed reaction, rxn46286; MetaCyc RXN-14739
4-Coumaroyl-CoA + glucosyl 3-quercetin => CoA + quercetin 3-O-(3'-O-p-coumaroyl)-glucoside
  unnamed reaction, rxn46288; dG'0 0.2 +/- 0.6 kcal/mol (eQuilibrator); MetaCyc RXN-13984
Donor-H2 + 2-[hydroperoxy-(4-glucosyl-hydroxyphenyl)methyl]-6-hydroxy-1-benzofuran-3-one <=> H2O + Acceptor + 2-(6-oxo-1-oxaspiro[2.5]octa-4-glucosyl)-6-hydroxy-1-benzofuran-3-one
  unnamed reaction, rxn46289; MetaCyc RXN-16235; not balanced as written (CPDFORMERROR)
2 Donor-H2 + lycopaoctaene <=> 2 Acceptor + (2E6E,10E,14E,18E,22E)-lycopahexaene
  unnamed reaction, rxn46290; MetaCyc RXN-19157; not balanced as written (CPDFORMERROR)
CMP-N-acetylneuraminate + Ganglioside-GM1b <=> CMP + H+ + Ganglioside-GD1c
  unnamed reaction, rxn46293; MetaCyc RXN-18286
Donor-H2 + urolithin M5 <=> H2O + Acceptor + urolithin D
  unnamed reaction, rxn46294; MetaCyc RXN-19223; not balanced as written (CPDFORMERROR)
O2 + Reduced flavin + 2-(indole-3-yl)-4,5-dihydro-1,3-thiazole-4-carboxylic acid <=> 2 H2O + CO2 + Flavin + 3-thiazol-2'-yl-indole
  unnamed reaction, rxn46295; MetaCyc RXN-8275
H2O + Bmp1-tribromopyrrole-2-carboxylate <=> H+ + ACP + tribromopyrrole-2-carboxylate
  unnamed reaction, rxn46296; MetaCyc RXN-19073; not balanced as written (MI:C:-3/H:-4/N:-1/O:-1/R:-1|CI:-2)
O2 + Reduced flavin + 11-hydroxysugiol <=> H2O + H+ + Flavin + 11,20-dihydroxysugiol
  unnamed reaction, rxn46299; MetaCyc RXN-18903
H+ + Farnesyldiphosphate + 12-ethyl-8-propylbacteriochlorophyllide c <=> PPi + 12-ethyl-8-propylbacteriochlorophyll c
  unnamed reaction, rxn46300; MetaCyc RXN-17447
O2 + Reduced flavin + calonectrin <=> H2O + H+ + Flavin + 3,15-diacetoxyscirpenol
  unnamed reaction, rxn46301; MetaCyc RXN-17038
NADPH <=> 1,2-dihydro-beta-NADP
  unnamed reaction, rxn46303; dG'0 -2.0 +/- 0.6 kcal/mol (eQuilibrator); MetaCyc RXN-16765
O2 + Reduced flavin + isotrichodiol <=> H2O + H+ + Flavin + isotrichotriol
  unnamed reaction, rxn46306; MetaCyc RXN-17032
H2O + 5-(2-Hydroxyethyl)-3-(4-hydroxy-2-methylpyrimidin-5-ylmethyl)-4-methylthiazolium chloride <=> H+ + 4-Methyl-5--2-hydroxyethyl-thiazole + 5-(hydroxymethyl)-2-methyl-4(1H)-pyrimidinone
  unnamed reaction, rxn46307; MetaCyc RXN-14858
H2O + Peptides-with-Lys-Lys-bond <=> N-Terminal amino acid + Peptide-with-C-terminal-Lysine-Lysine
  unnamed reaction, rxn46308; MetaCyc RXN-14341
O2 + 2 H+ + 1,2-(9Z-octadecenoyl)-sn-glycero-3-phosphocholine + 2 FERROCYTOCHROME-B5 <=> 2 H2O + 1-(9Z-octadecenoyl)-2-(9Z,12Z-octadecadienoyl)-sn-glycero-3-phosphocholine + 2 FERRICYTOCHROME-B5
  unnamed reaction, rxn46310; MetaCyc RXN-8327
ATP + Homocitrate + holo-NifQ + NifEN-L-clutser <=> H2O + ADP + Phosphate + NifEN-M-cluster + apo-NifQ
  unnamed reaction, rxn46311; MetaCyc RXN-17059; not balanced as written (CPDFORMERROR)
O2 + Caffeyl aldehyde => H+ + (2E,4Z,5E)-2-hydroxy-7-oxo-(2-oxoethylidene)hepta-2,5-dienoate
  unnamed reaction, rxn46312; MetaCyc RXN-16807
H2O + Acetyl-CoA + Phenylpyruvate => CoA + H+ + 2-benzyl-2-hydroxybutanedioate
  unnamed reaction, rxn46313; MetaCyc RXN-14462
H+ + Acceptor + carlactone carboxylate <=> 5-Deoxystrigol + Donor-H2
  unnamed reaction, rxn46314; MetaCyc RXN-13645; not balanced as written (CPDFORMERROR)
H2O + (1->3)-beta-D-galactobiose <=> 2 Galactose
  unnamed reaction, rxn46315; MetaCyc RXN-19766
NADH + O2 + H+ + 1-butene => H2O + NAD + 1,2-Epoxybutane
  unnamed reaction, rxn46316; MetaCyc RXN-17623
Cyanidin 3,7-di-O-beta-D-glucoside + 1-O-4-hydroxybenzoyl-beta-D-glucose <=> D-Glucose + H+ + cyanidin 3-O-glucoside-7-O-(6-O-(p-hydroxybenzoyl)-glucoside)
  cyanidin 3,7-diglucoside acyltransferase, rxn46317; MetaCyc RXN-15372
H2O + S-fenclorimyl-L-cysteine <=> NH3 + Pyruvate + H+ + 6-chloro-2-phenyl-4-sulfanylpyrimidine
  unnamed reaction, rxn46318; MetaCyc RXN-19583
H2O + RNASE-G-DEGRADATION-SUBSTRATE-MRNA <=> 2 mRNA-Fragments
  unnamed reaction, rxn46319; MetaCyc RXN0-6523; not balanced as written (CPDFORMERROR)
S-Adenosyl-L-methionine + Syringetin <=> S-Adenosyl-homocysteine + 2 H+ + 3,3',5'-trimethylmyricetin
  unnamed reaction, rxn46321; MetaCyc RXN-13920
2-(hydroxylamino)benzoyloctanoate <=> H2O + 2-Heptyl-4-hydroxyquinoline-N-oxide
  unnamed reaction, rxn46325; MetaCyc RXN-17714
O2 + 2 H+ + 2 FERROCYTOCHROME-B5 + CPD-17281 <=> 2 H2O + 2 FERRICYTOCHROME-B5 + CPD-17282
  unnamed reaction, rxn46327; MetaCyc RXN-8350
O2 + Leukotriene B4 + Reduced flavin <=> H2O + H+ + 20-OH-LTB4 + Flavin
  unnamed reaction, rxn46330; MetaCyc LEUKOTRIENE-B4-20-MONOOXYGENASE-RXN
O2 + 2 H+ + 2 Reduced-ferredoxins + 2'-N-hydroxy-nocardicin c <=> H2O + 2 Oxidized-ferredoxins + 2'-N,N-dihydroxy-nocardicin c
  unnamed reaction, rxn46331; MetaCyc RXN-17841
1-O-Sinapoyl-beta-D-glucose + arabidopsis anthocyanin A9 => H+ + Sinapate + cyanidin 3-O-[2-O-(2-O-(sinapoyl)-bata-D-xylopyranosyl) 6-O-(4-O-(beta-D-glucopyranosyl)-p-coumaroyl-bata-D-glucopyranoside] 5-O-[6-O-(malonyl) bata-D-glucopyranoside]
  cyanidin 3-O-[2"-O-(2"'-O-(sinapoyl) xylosyl) 6"-O-(p-O-(glucosyl)-p-coumaroyl) glucoside] 5-O-[6""-O-(malonyl) glucoside] acylglucose glucosyltransferase, rxn46332; MetaCyc RXN-15333
O2 + 2-Oxoglutarate + 3-Methyl-Saturated-Fatty-Acyl-CoA <=> CO2 + Succinate
  3-methyl-branched fatty acyl-CoA 2-hydroxylase, rxn46333; MetaCyc RXN66-470; not balanced as written (MI:C:-26/H:-39/N:-7/O:-18/P:-3/R:-1/S:-1|CI:4)
O2 + 2 H+ + 2 Reduced-ferredoxins + 1-gamma-Linolenoyl-L-Phosphatidate <=> 2 H2O + 2 Oxidized-ferredoxins + 1-stearidonoyl-L-Phosphatidate
  unnamed reaction, rxn46334; MetaCyc RXN-16070
2 O2 + 2 L-Arginine + 4 H+ + 2 Reduced-flavodoxins <=> 2 H2O + 2 L-hydroxyarginine + 2 Oxidized-flavodoxins
  unnamed reaction, rxn46336; MetaCyc RXN-13566; not balanced as written (CI:-4)
Donor-H2 + docosapentaenoyl-2-enoyl-CoA <=> (7Z,10Z,13Z,16Z,19Z)-Docosapentaenoyl-CoA + Acceptor
  unnamed reaction, rxn46338; MetaCyc RXN-13445; not balanced as written (CPDFORMERROR)
NADP + D-Mannonate <=> NADPH + H+ + FRUCTURONATE
  D-fructuronate reductase (NADPH), rxn46339; dG'0 6.4 +/- 0.3 kcal/mol (eQuilibrator); MetaCyc RXN-14368
O2 + Palmitate + Reduced flavin <=> H2O + Flavin
  unnamed reaction, rxn46340; MetaCyc RXN-16398; not balanced as written (MI:C:-16/H:-32/O:-3)
3,5-Dichloro-2,5-dihydro-2-oxofuran-5-acetate <=> H+ + Cl- + trans-2-Chlorodienelactone
  unnamed reaction, rxn46341; MetaCyc RXN-16227
2 O2 + 4 H+ + Spheroidene + 4 Reduced-ferredoxins <=> 3 H2O + Spheroidenone + 4 Oxidized-ferredoxins
  unnamed reaction, rxn46342; MetaCyc RXN-10670
oleanolate 3-beta-D-glucuronoside-28-glucoside + UDP-D-galactopyranose <=> UDP + H+ + oleanolate 3-beta-D-glucuronoside-(3,1)-galactoside-28-glucoside
  unnamed reaction, rxn46345; dG'0 -1.5 +/- 0.5 kcal/mol (eQuilibrator); MetaCyc RXN-9004
GDP-beta-L-fucose + Xyloglucans-Galactose-23 <=> GDP + H+ + XLFG-Xyloglucans
  unnamed reaction, rxn46346; MetaCyc RXN-9463
O2 + H+ + NADH-P-OR-NOP + (4'R)-11'-hydroxy-10'-methoxy-5'-azaspiro[cyclohexane-1,2'-tricyclo[6.3.1.04,12]dodecane]-'(12'),2,5,8',10'-pentaen-4-one <=> H2O + Formaldehyde + NAD-P-OR-NOP + (4'R)-10',11'-dihydroxy-5'-azaspiro[cyclohexane-1,2'-tricyclo[6.3.1.04,12]dodecane]-'(12'),2,5,8',10'-pentaen-4-one
  unnamed reaction, rxn46347; MetaCyc RXN-19233
Chelerythrine + NADH-P-OR-NOP <=> NAD-P-OR-NOP + 12,13-dihydrochelerythrine
  unnamed reaction, rxn46349; MetaCyc RXN-15543
O2 + Taxifolin + Reduced flavin <=> H2O + H+ + Ampelopsin + Flavin
  unnamed reaction, rxn46350; MetaCyc RXN-13718
CPD-17883 <=> ACP + 11',11'--dimethyl-2'-epi-fumiquinazoline A
  unnamed reaction, rxn46351; MetaCyc RXN-16586; not balanced as written (MI:C:-3/H:-4/N:-1/O:-1/R:-1|CI:-2)
O2 + 24-Hydroxy-beta-amyrin + Reduced flavin <=> H2O + H+ + Soyasapogenol B + Flavin
  unnamed reaction, rxn46352; MetaCyc RXN-8085
H2O + 2-Hydroxy-6-oxo-6-(2-hydroxyphenoxy)-hexa-2,4-dienoate => H+ + Catechol + (2Z,4E)-2-hydroxyhexa-2,4-dienedioate
  unnamed reaction, rxn46353; dG'0 -12.2 +/- 0.8 kcal/mol (eQuilibrator); MetaCyc R605-RXN
H2O + Ciratin <=> beta-L-Rhamnose + hesperitin-7-O-beta-D-glucoside
  unnamed reaction, rxn46354; dG'0 -1.6 +/- 0.4 kcal/mol (eQuilibrator); MetaCyc RXN-16249
UDP-glucose + Esculetin => UDP + H+ + 4-O-beta-D-glucosyl-esculetin
  hydroxycinnamte-4-beta-glucosyltransferase, rxn46355; dG'0 -18.6 +/- 0.5 kcal/mol (eQuilibrator); MetaCyc RXN-13471
Acetyl-CoA + 5 H+ + 6 Malonyl-CoA + ACP <=> 7 CoA + 6 CO2 + CPD-18240
  unnamed reaction, rxn46356; MetaCyc RXN-16920; not balanced as written (CI:1)
3-(Ethylthio)alanine <=> Dehydroalanine + ethanethiol
  unnamed reaction, rxn46357; MetaCyc RXN-19561; Rhea 64784, 64785, 64786, 64787
UDPglucuronate + Mycophenolate => UDP + H+ + mycophenolic acid phenolic glucuronide
  unnamed reaction, rxn46359; dG'0 -17.9 +/- 0.5 kcal/mol (eQuilibrator); MetaCyc RXN-13608; Rhea 63704, 63705, 63706, 63707
2 Fe+3 + CD-2S-SP-Complex <=> CD-SP-2Fe2S-Complex
  unnamed reaction, rxn46360; MetaCyc RXN-14387; not balanced as written (CPDFORMERROR)
H2O + ATP + EG10823-MONOMER + a-double-stranded-DNA-with-a-blunt-end <=> ADP + Phosphate + H+ + A-DOUBLE-STRANDED-DNA-WITH-A-3-OVERHANG
  unnamed reaction, rxn46361; MetaCyc RXN-19004; not balanced as written (CPDFORMERROR)
O2 + Linolenate + Reduced flavin <=> H2O + H+ + Flavin + 15,16-epoxyoctadeca-9,12-dienoate
  unnamed reaction, rxn46363; MetaCyc RXN-12139
H+ + Cl- + Chloroethylene + Acceptor <=> Vinylidene chloride + Donor-H2
  unnamed reaction, rxn46364; MetaCyc RXN-17953; not balanced as written (CPDFORMERROR)
S-Adenosyl-L-methionine + beta-D-GlcA-(1->4)-alpha-D-GalA-(1->4)-beta-D-GlcA-(1->4)-beta-D-Glc-DolP <=> S-Adenosyl-homocysteine + H+ + methyl-O-4-beta-D-GlcA-(1->4)-alpha-D-GalA-(1->4)-beta-D-GlcA-(1->4)-beta-D-Glc-DolP
  unnamed reaction, rxn46368; MetaCyc RXN-16596
2-chloro-2-(2,4-dichloro-5-oxofuran-2-yl)acetate <=> H+ + Cl- + 2,5-Dichloro-carboxymethylenebut-2-en-4-olide
  unnamed reaction, rxn46372; MetaCyc RXN-17093
O2 + Reduced flavin + (+)-7-epi-12-oxojasmonoyl-L-phenylalanine <=> H2O + 2 H+ + Flavin + (+)-7-epi-12-hydroxy-12-oxojasmonoyl-L-phenylalanine
  unnamed reaction, rxn46373; MetaCyc RXN-18486
H2O + Proteins-with-N-Terminal-L-Glutamate <=> L-Glutamate + N-Terminal amino acid
  unnamed reaction, rxn46376; MetaCyc 3.4.11.7-RXN
2 O2 + 2 Reduced flavin + dehydroabietadienol <=> 3 H2O + 3 H+ + Dehydroabietate + 2 Flavin
  unnamed reaction, rxn46377; MetaCyc RXN-19786
CPD-18240 <=> H2O + CPD-18265
  unnamed reaction, rxn46378; MetaCyc RXN-16942
Acceptor + tirandamycin F <=> Donor-H2 + tirandamycin D
  unnamed reaction, rxn46379; MetaCyc RXN-16895; not balanced as written (CPDFORMERROR)
ATP + L-Leucine + Indoleacetate => PPi + AMP + H+
  unnamed reaction, rxn46381; MetaCyc RXN-2945; not balanced as written (MI:C:-16/H:-19/N:-2/O:-3|CI:1)
GSH + CPD-19473 <=> H2O + CPD-19474
  unnamed reaction, rxn46382; MetaCyc RXN-18170
Charged-LEU-tRNAs + Protein-N-terminal-L-Lysine <=> LEU-tRNAs + L-leucyl-L-lysyl-Protein
  unnamed reaction, rxn46385; MetaCyc LEUCYLTRANSFERASE-RXN
H+ + 3,5-Dichloro-2-methylmuconate => 2-(2,4-dichloro-5-oxofuran-2-yl)propanoate
  unnamed reaction, rxn46386; MetaCyc RXN-10100
O2 + FMNH2 + methanesulfinate => H2O + FMN + methanesulfonate
  unnamed reaction, rxn46387; MetaCyc RXN-14710; Rhea 50720, 50721, 50722, 50723
2 H2O + Nucleoside-Triphosphates <=> 2 Phosphate + 3 H+ + Nucleoside-Monophosphates
  unnamed reaction, rxn46388; MetaCyc RXN-14024
ATP + Glycine + ACP <=> PPi + AMP + Glycyl-glycyl-carrier-proteins
  unnamed reaction, rxn46389; MetaCyc RXN-19455; not balanced as written (MI:C:3/H:4/N:1/O:1/R:1|CI:2)
S-Adenosyl-L-methionine + OHyWstar-tRNA <=> S-Adenosyl-homocysteine + OHyW-58-tRNAPhe
  unnamed reaction, rxn46390; MetaCyc RXN-14539
2-hydroxyethiin <=> Dehydroalanine + 2-(hydroxysulfanyl)ethanol
  unnamed reaction, rxn46393; MetaCyc RXN-16174
2 O2 + Abietol + 2 Reduced flavin <=> 3 H2O + 3 H+ + Abietate + 2 Flavin
  unnamed reaction, rxn46395; MetaCyc RXN-12799
O2 + 2 H+ + 4alpha-hydroxymethyl-ergosta-7,24(241)-dien-3beta-ol + 2 FERROCYTOCHROME-B5 <=> 2 H2O + 4alpha-formyl-ergosta-7,24(241)-dien-3beta-ol + 2 FERRICYTOCHROME-B5
  unnamed reaction, rxn46397; MetaCyc RXN-11931
2 ATP + L-Tryptophan + L-Proline => 2 ADP + 2 Phosphate + 2 H+ + Brevianamide F
  unnamed reaction, rxn46398; MetaCyc RXN-15642
4-hydroxy-4-(4-hydroxy-3-methoxyphenyl)-tetrahydrofuro[3,4-c]furan-1-one <=> Vanillin + UNKNOWN
  unnamed reaction, rxn46400; MetaCyc RXN-19415; not balanced as written (CPDFORMERROR)
O2 + Reduced flavin + Terpendole E <=> H2O + H+ + Flavin + terpendole F
  unnamed reaction, rxn46401; MetaCyc RXN-15955
2 ATP + S-Adenosyl-L-methionine + L-Arginine + 1-Pyrroline-5-carboxylate => H2O + 2 PPi + 2 AMP + S-Adenosyl-homocysteine + 2 H+ + 2-[3-(2-methyl-1-oxopyrrolo[1,2-a]pyrazin-3-yl)propyl]guanidine
  unnamed reaction, rxn46402; MetaCyc RXN-16089
H2O + H+ + Sphingomyelin <=> Sphingosyl-phosphocholine + Fatty-Acids
  unnamed reaction, rxn46404; MetaCyc RXN-12339
6beta-hydroxy-9beta-pimara-7,15-diene => 3beta-Hydroxy-9beta-pimara-7,15-diene-19,6beta-olide
  unnamed reaction, rxn46405; MetaCyc RXN-15453; not balanced as written (MI:H:-4/O:2)
4 ATP + 4 S-Adenosyl-L-methionine + 4 L-Cysteine + 2 HQA-D-Cys-Gly-NRPS <=> 4 PPi + 4 AMP + 8 H+ + 2 ACP + S-demethyl-thiocoraline dithiol
  unnamed reaction, rxn46406; MetaCyc RXN-17173; not balanced as written (MI:C:-62/H:-89/N:-26/O:-22/R:-2/S:-4|CI:-5)
O2 + Reduced flavin + (1'S,5'S)-averufin <=> H2O + 2 H+ + Flavin + hydroxyversicolorone
  unnamed reaction, rxn46407; MetaCyc RXN-9486
H2O + ginsenoside C-Mx1 => D-Glucose + ginsenoside Mx
  unnamed reaction, rxn46408; dG'0 -3.2 +/- 0.4 kcal/mol (eQuilibrator); MetaCyc RXN-14614
hydroxymethylene acetate => Acetate + Formaldehyde + H+
  unnamed reaction, rxn46409; dG'0 -10.7 +/- 0.7 kcal/mol (eQuilibrator); MetaCyc RXN-17579
NADPH + O2 + H+ + 9'-hydroxy-aurachin D => H2O + NADP + aurachin RE
  unnamed reaction, rxn46410; MetaCyc RXN-15024
H2O + MupU-Product <=> H+ + ACP + (2E)-4-[(2S,4R,5R)-4,5-dihydroxy-5-({3-[(2S,3S)-3-hydroxybutan-2-yl]oxiran-2-yl}methyl)-3-oxooxan-2-yl]-3-methylbut-2-enoate
  unnamed reaction, rxn46411; MetaCyc RXN-19864; not balanced as written (MI:C:-3/H:-4/N:-1/O:-1/R:-1|CI:-2)
ATP + L-Leucine + demethylarginomycin <=> ADP + Phosphate + H+ + L-leucyl-demethylarginomycin
  unnamed reaction, rxn46413; MetaCyc RXN-15934
Vitamin B12r + RH <=> CPD-20904
  unnamed reaction, rxn46414; MetaCyc RXN-19340; not balanced as written (MI:-:-1|CI:1)
S-Adenosyl-L-methionine + welwitindolinone B isothiocyanate <=> S-Adenosyl-homocysteine + H+ + N-methylwelwitindolinone B isothiocyanate
  unnamed reaction, rxn46415; MetaCyc RXN-19291
NAD + Chenodeoxycholoyl-CoA <=> NADH + H+ + 3-oxochenodeoxycholoyl-CoA
  unnamed reaction, rxn46416; dG'0 2.2 +/- 0.4 kcal/mol (eQuilibrator); MetaCyc RXN-17399; Rhea 52584, 52585, 52586, 52587
hn + DNA-deoxycytidine-dimer <=> 2 DNA-Cytosines
  unnamed reaction, rxn46417; MetaCyc RXN-19026
N-Acetyl-alpha-D-galactosaminide + UDP-D-galactopyranose <=> UDP + H+ + beta-D-Galactosyl-1,3-N-acetyl-D-galactosaminyl-R
  unnamed reaction, rxn46418; MetaCyc RXN-18266
Acceptor + 3,4-dihydroquinoxaline-2-carboxylate <=> Quinoxaline-2-carboxylic acid + Donor-H2
  unnamed reaction, rxn46419; MetaCyc RXN-17154; not balanced as written (CPDFORMERROR)
O2 + Reduced flavin + glandicoline A <=> H2O + H+ + Flavin + glandicoline B
  unnamed reaction, rxn46424; MetaCyc RXN-16144
UDP-glucose + 2-Amino-4,6-dinitrotoluene => UDP + H+ + 2-ADNT glucoside
  2-amino-4,6-dinitrotoluene 2-N-glucosyltransferase, rxn46425; MetaCyc RXN-9745
O2 + Reduced flavin + (1R,4aS,7S,7aR)-1-hydroxy-7-methyl-1,4a,5,6,7,7a-hexahydrocyclopenta[c]pyran-4-carbaldehyde <=> H2O + 2 H+ + Flavin + 7-deoxyloganetate
  unnamed reaction, rxn46426; MetaCyc RXN-15237
6-Deoxotyphasterol + Acceptor <=> 3-Dehydro-6-deoxoteasterone + Donor-H2
  unnamed reaction, rxn46427; MetaCyc RXN-776; not balanced as written (CPDFORMERROR)
H2O + Man7GlcNAc2-protein-A123B3 <=> beta-D-Mannose + Man6GlcNAc2-protein-A123
  unnamed reaction, rxn46428; MetaCyc RXN-18917
O2 + Urate + Donor-H2 <=> H2O + Acceptor
  unnamed reaction, rxn46430; MetaCyc RXN-18354; not balanced as written (CPDFORMERROR)
FAD + H+ + 1'-carboxy-chondrochloren A <=> CO2 + FADH2 + chondrochloren A
  unnamed reaction, rxn46432; MetaCyc RXN-17063
2-(2'-Methylthio)ethylmalate <=> H2O + 2-[(2'-methylsulfanyl)ethyl]maleate
  unnamed reaction, rxn46433; dG'0 1.6 +/- 0.5 kcal/mol (eQuilibrator); MetaCyc RXN-18182; Rhea 50648, 50649, 50650, 50651
ATP + CoA + 3-sulfinopropanoate <=> ADP + Phosphate + 3-sulfinopropanoyl-CoA
  unnamed reaction, rxn46435; dG'0 -0.5 +/- 0.4 kcal/mol (eQuilibrator); MetaCyc RXN-15363
(3R)-hydroxy, 6-cis-tridecenoyl-CoA <=> H2O + 2-trans,6-cis-tridecadienoyl-CoA
  unnamed reaction, rxn46436; dG'0 0.6 +/- 0.4 kcal/mol (eQuilibrator); MetaCyc RXN-14772
O2 + Reduced flavin + artemisinic alcohol <=> 2 H2O + H+ + Flavin + artemisinic aldehyde
  unnamed reaction, rxn46437; MetaCyc RXN-8051
H2O2 + 2 VA* + Compound-III <=> 3 H2O + 2 Veratraldehyde + Compound-I
  unnamed reaction, rxn46438; MetaCyc RXN-17137
16-Methoxy-2,3-dihydro-3-hydroxytabersonine + Acceptor <=> Donor-H2 + (3R)-3-hydroxy-16-methoxy-1,2-didehydro-2,3-dihydrotabersonine
  unnamed reaction, rxn46440; MetaCyc RXN-18618; not balanced as written (CPDFORMERROR)
H2O + 5-Amino-6--5-phosphoribosylaminouracil <=> ribose-5-phosphate + 5,6-diamino-2,4-dihydroxypyrimidine
  unnamed reaction, rxn46444; MetaCyc RXN-19407; Rhea 55020, 55021, 55022, 55023
prebassianin A => bassianin
  unnamed reaction, rxn46446; MetaCyc RXN-15899; not balanced as written (MI:H:-3/O:1|CI:-1)
ADP + H+ + Psilocybin => ATP + Psilocin
  unnamed reaction, rxn46447; MetaCyc RXN-19125
O2 + 2 H+ + Calcidiol + 2 Reduced-adrenal-ferredoxins <=> H2O + Calcitriol + 2 Oxidized-adrenal-ferredoxins
  unnamed reaction, rxn46448; MetaCyc CALCIDIOL-1-MONOOXYGENASE-RXN
O2 + 2 H+ + 2 FERROCYTOCHROME-B5 + 1-Alkyl-2-acyl-glycerol-P-Etn <=> 2 H2O + Alkyl-enyl-acyl-gly-P-EtOH-amines + 2 FERRICYTOCHROME-B5
  unnamed reaction, rxn46449; MetaCyc RXN-17732; not balanced as written (MI:C:1/H:2)
H+ + Farnesyldiphosphate + Chlorophyllide-e <=> PPi + bacteriochlorophyll e
  unnamed reaction, rxn46450; MetaCyc RXN-17464
3 O2 + 5 H+ + Cholestenone + 6 Reduced-ferredoxins <=> 4 H2O + 3-oxocholest-4-en-26-oate + 6 Oxidized-ferredoxins
  unnamed reaction, rxn46451; MetaCyc RXN-17644
UDP-glucose + 1-phenyl-3-(2,4,6-trihydroxyphenyl)propane-1,3-dione => UDP + H+ + 1-phenyl-3-(3-C-glucosyl-2,4,6-trihydroxyphenyl)propane-1,3-dione
  unnamed reaction, rxn46452; dG'0 -14.1 +/- 0.7 kcal/mol (eQuilibrator); MetaCyc RXN-14085
H2O + H+ + TRF <=> 5-Oxoproline + L-histidyl-L-prolylamide
  unnamed reaction, rxn46453; MetaCyc RXN-19147
H2O + OOHL <=> L-Homoserine lactone + 3-oxooctanoate
  Acyl-homoserine-lactone acylase, rxn46454; dG'0 -1.7 +/- 0.5 kcal/mol (eQuilibrator); MetaCyc RXN-10046
O2 + H+ + Choline + NADH-P-OR-NOP <=> H2O + Glycolaldehyde + (CH3)3N + NAD-P-OR-NOP
  unnamed reaction, rxn46456; MetaCyc RXN-18376
cysteine-AMP + PchE <=> AMP + H+
  unnamed reaction, rxn46457; MetaCyc RXN-11125; not balanced as written (MI:C:-17/H:-32/N:-4/O:-9/P:-1/R:-2/S:-2|CI:-1)
H+ + RH + (7Z,10Z,13Z,16Z,19Z)-Docosapentaenoyl-CoA <=> CoA + CPD-17354
  unnamed reaction, rxn46458; MetaCyc RXN-16102; not balanced as written (CI:-1)
ATP + LysW-L-glutamate <=> ADP + LysW-L-glutamate-5-phosphate
  unnamed reaction, rxn46460; MetaCyc RXN-15005
ETF-Oxidized + (5Z)-tetradec-5-enoyl-CoA <=> 2-trans,5-cis-tetradecadienoyl-CoA + ETF-Reduced
  unnamed reaction, rxn46461; MetaCyc RXN-17783
NAD + 3-(4-hydroxyphenyl)-3-hydroxy-propanoyl-CoA <=> NADH + H+ + 4-hydroxybenzoyl-acetyl-CoA
  unnamed reaction, rxn46462; dG'0 5.5 +/- 0.3 kcal/mol (eQuilibrator); MetaCyc RXN-11245
H2O + (2S)-2,6-diamino-N-[(2S)-1-phenylpropan-2-yl]hexanamide <=> L-Lysine + Dextroamphetamine
  unnamed reaction, rxn46463; dG'0 -0.0 +/- 0.6 kcal/mol (eQuilibrator); MetaCyc RXN-19388
DMAPP + 2,4,6-Trihydroxybenzophenone => PPi + 5,9,11-trihydroxy-3,3-dimethyl-2,3-dihydropyrano[3,2-a]xanthen-12(1H)-one
  unnamed reaction, rxn46464; MetaCyc RXN-13957; not balanced as written (MI:H:-4/O:2|CI:-2)
H+ + (2R)-3-{[1-(5,6-dihydropyridin-2-yl)-2-hydroxy-2-{3-[(1E)-prop-1-en-1-yl]oxiran-2-yl}ethyl]sulfanyl}-2-acetamidopropanoate <=> N-[(3R)-6-(5,6-dihydropyridin-2-yl)-7-hydroxy-8-[(2E)-1-hydroxybut-2-en-1-yl]-2-oxo-1,5-oxathiocan-3-yl]acetamide
  unnamed reaction, rxn46466; MetaCyc RXN-18631
NAD + 4-bromo-2,3-dihydrodiol-diphenyl ether <=> NADH + H+ + 4-bromo-2,3-dihydroxydiphenyl ether
  unnamed reaction, rxn46467; MetaCyc RXN-17342
H2O + AcDMPT-L-Alanyl-L-Leucyl-PhsC <=> H+ + ACP + N-acetyldemethylphosphinothricyl-L-alanyl-L-leucine
  unnamed reaction, rxn46470; MetaCyc RXN-17196; not balanced as written (MI:C:-3/H:-4/N:-1/O:-1/R:-1|CI:-2)
H2O + 1-tetradecanoyl-sn-glycerol 3-phosphate => Phosphate + 1-monomyristin
  unnamed reaction, rxn46471; dG'0 -3.6 +/- 0.3 kcal/mol (eQuilibrator); MetaCyc RXN-19709; Rhea 53592, 53593, 53594, 53595
S-Adenosyl-L-methionine + 4-methyl-triacontane-3,9,11-triol <=> S-Adenosyl-homocysteine + H+ + 3-methoxy-4-methyl-triacontane-9,11-diol
  unnamed reaction, rxn46474; MetaCyc RXN-17208
2 NADPH + 2 H+ + (11E)-Tetradecenoyl-CoA <=> 2 NADP + CoA + (11E)-tetradec-11-enol
  unnamed reaction, rxn46476; dG'0 -5.3 +/- 0.6 kcal/mol (eQuilibrator); MetaCyc RXN-16555
C15812 + Donor-H2 + SAMP-C-Terminal-adenylate <=> AMP + H+ + Acceptor + PROT-CYS + SAMP-C-Terminal-thiol
  unnamed reaction, rxn46477; MetaCyc RXN-18691; not balanced as written (CPDFORMERROR)
O2 + Genistein + Reduced flavin <=> H2O + H+ + 2'-Hydroxygenistein + Flavin
  unnamed reaction, rxn46478; MetaCyc RXN-7141
2 S-Adenosyl-L-methionine + Menaquinone 8 + Reduced-flavodoxins <=> S-Adenosyl-homocysteine + L-Methionine + 5'-Deoxyadenosine + Oxidized-flavodoxins + 8-methylmenaquinone-8
  unnamed reaction, rxn46481; MetaCyc RXN-18517; not balanced as written (CI:-2)
S-Adenosyl-L-methionine + (3R,4S,9R,11R)-27-(4-hydroxyphenyl)-4-methylheptacosane-3,9,11-triol <=> S-Adenosyl-homocysteine + H+ + (3R,4S,9R,11R)-27-(4-hydroxyphenyl)-3-methoxy-4-methylheptacosane-9,11-diol
  unnamed reaction, rxn46482; MetaCyc RXN-17233
H2O + huvastatin lactone => H+ + huvastatin acid
  unnamed reaction, rxn46483; dG'0 -7.7 +/- 0.8 kcal/mol (eQuilibrator); MetaCyc RXN-15721
H2O + Acetyl-CoA + p-hydroxyphenylpyruvate => CoA + H+ + 2-(4-hydroxybenzyl)-malate
  unnamed reaction, rxn46485; MetaCyc RXN-16493
Excited-GFP <=> hn + GFP
  unnamed reaction, rxn46486; MetaCyc RXN-18865; not balanced as written (CPDFORMERROR)
2-Oxoglutarate + dTDP-3-amino-4-dehydro-2,3,6-trideoxy-beta-L-glucose <=> L-Glutamate + dTDP-3,4-dioxo-2,6-dideoxy-L-glucose
  unnamed reaction, rxn46489; dG'0 -6.4 +/- 0.6 kcal/mol (eQuilibrator); MetaCyc RXN-18004
CoA => Acetyl-CoA + Dihydrolipoamide
  unnamed reaction, rxn46490; dG'0 -22.4 +/- 1.8 kcal/mol (dGPredictor); MetaCyc DIHYDLIPACETRANS-RXN; not balanced as written (MI:C:-10/H:-19/N:-1/O:-2/S:-2)